MNXR113784: nucleoside triphosphate phosphohydrolase (nucleoside monophosphoate-forming)

Reaction: Nucleoside triphosphate + 2 H2O = Nucleoside 5'-phosphate + 2 phosphate
Not balanced or not checked.
Compounds:
- Nucleoside triphosphate (MNXM729016; keggC:C00201), C5H12O13P3*, charge 0, SMILES [*][C@@H]1O[C@H](COP(=O)(O)OP(=O)(O)OP(=O)(O)O)[C@@H](O)[C@H]1O
- H2O (WATER; mnx:WATER), H2O, charge 0, SMILES [H]O[H]
- Nucleoside 5'-phosphate (MNXM737910; keggC:C01117), C5H10O7P*, charge 0, SMILES [*][C@@H]1O[C@H](COP(=O)(O)O)[C@@H](O)[C@H]1O
- phosphate (MNXM9; chebi:43474), HO4P, charge -2, SMILES [H]OP(=O)([O-])[O-]
EC numbers: 3.6.1.5 (apyrase)

The same reaction in each source database:
- KEGG R10443 (nucleoside triphosphate phosphohydrolase (nucleoside monophosphoate-forming)): Nucleoside triphosphate + 2 H2O <=> Nucleoside 5'-phosphate + 2 Orthophosphate
